Clock: innate immunity interactions
Curated in InnateDB. Organism: Mus musculus.

- Clock physically associates with Ms4a2 promoter (physical association; Ms4a2 DNA). chromatin immunoprecipitation assay, mast cell, bone marrow, PMID 24060274
- Clock physically associates with Per2 enhancer (physical association; Per2 DNA). chromatin immunoprecipitation assay, mast cell, bone marrow, PMID 24060274